Agtr2: innate immunity interactions
Curated in InnateDB. Organism: Mus musculus.

Agtr2 interacts with Irf1 (physical association; Agtr2 dna). electrophoretic mobility supershift assay, fibroblast cell line, PMID 10666420; unspecified method, PMID 7650042; unspecified method, PMID 10666420